Pro-opiomelanocortin (Beta-endorphin, POMC, UniProt P01189)

Organism: Homo sapiens

Reactions it takes part in:
Pro-opiomelanocortin => Beta-endorphin; catalysed by Neuroendocrine convertase 2